Pathway figure: Plasma proteomic profiling in postural orthostatic tachycardia syndrome (POTS) reveals new disease pathways
Paper: Plasma proteomic profiling in postural orthostatic tachycardia syndrome (POTS) reveals new disease pathways. Madeleine Johansson, et al. Sci Rep. 2022;12:20051. PMC9681882, F3
Automatic matches of the figure's words to Homo sapiens gene names (unchecked): THBS4, LUM, CNDP1, ANPEP, APOD, COMP
Automatic matches of the figure's words to Mus musculus gene names (unchecked): Thbs4, Lum, Cndp1, Anpep, Apod, Comp

Caption: Protein–protein pathway analysis illustrating significantly downregulated proteins in POTS. Protein–protein interaction analysis of 7 out of 11 upregulated proteins with association networks detected by STRING in POTS. In the network figures, each protein is represented by a colored node while protein–protein interaction and association are represented by a line. The strongest network interactions in POTS were particularly associated with a hypercoagulable state, inflammation, and enhanced cardiac contractility and hypertrophy. Complete names of proteins are found in Table .
